One subsystem of OptFlux repository model iRR1083, a genome-scale metabolic model of Salmonella enterica subsp. enterica serovar Typhimurium str. LT2: 1 reaction and 1 gene.

reaction | equation | compartment | EC | gene rule | PMID
exopolyphosphatase | H2O + Polyphosphate -> 2 H + Phosphate | cytosol | 3.6.1.11 | ppx [STM2502] | -

Subsystem: Phosphate and sulfur